A glycan

[Properties]
* Mass: 2021.9
* Composition: (Gal)4 (Glc)1 (GlcNAc)3 (LFuc)2 (Neu5Ac)1

This glycan is (Gal)4 (Glc)1 (GlcNAc)3 (LFuc)2 (Neu5Ac)1.
KEGG glycan G04094

[Cross-references]
* CCSD
* GlyTouCan: G40103VO
* JCGGDB: JCGG-STR010693
